Equation: (S)-2,3,4,5-tetrahydrodipicolinate + succinyl-CoA + H2O = (S)-2-succinylamino-6-oxoheptanedioate + CoA
Left side:
- (S)-2,3,4,5-tetrahydrodipicolinate [(S)-2,3,4,5-tetrahydrodipicolinate(2−)]: CHEBI:16845; formula C7H7NO4, charge -2; SMILES O=C([O-])C1=N[C@H](C(=O)[O-])CCC1
- succinyl-CoA [succinyl-CoA(5−)]: CHEBI:57292; formula C25H35N7O19P3S, charge -5; SMILES CC(C)(COP(=O)([O-])OP(=O)([O-])OC[C@H]1O[C@@H](n2cnc3c(N)ncnc32)[C@H](O)[C@@H]1OP(=O)([O-])[O-])[C@@H](O)C(=O)NCCC(=O)NCCSC(=O)CCC(=O)[O-]
- H2O [water]: CHEBI:15377; formula H2O, charge 0; SMILES O
Right side:
- (S)-2-succinylamino-6-oxoheptanedioate [L-2-succinylamino-6-oxoheptanedioate(3−)]: CHEBI:15685; formula C11H12NO8, charge -3; SMILES O=C([O-])CCC(=O)N[C@@H](CCCC(=O)C(=O)[O-])C(=O)[O-]
- CoA [coenzyme A(4−)]: CHEBI:57287; formula C21H32N7O16P3S, charge -4; SMILES CC(C)(COP(=O)([O-])OP(=O)([O-])OC[C@H]1O[C@@H](n2cnc3c(N)ncnc32)[C@H](O)[C@@H]1OP(=O)([O-])[O-])[C@@H](O)C(=O)NCCC(=O)NCCS
Reaction SMILES (left to right): O=C([O-])C1=N[C@H](C(=O)[O-])CCC1.CC(C)(COP(=O)([O-])OP(=O)([O-])OC[C@H]1O[C@@H](N2C=NC3=C2N=CN=C3N)[C@H](O)[C@@H]1OP(=O)([O-])[O-])[C@@H](O)C(=O)NCCC(=O)NCCSC(=O)CCC(=O)[O-].[H]O[H]>>O=C([O-])CCC(=O)N[C@@H](CCCC(=O)C(=O)[O-])C(=O)[O-].CC(C)(COP(=O)([O-])OP(=O)([O-])OC[C@H]1O[C@@H](N2C=NC3=C2N=CN=C3N)[C@H](O)[C@@H]1OP(=O)([O-])[O-])[C@@H](O)C(=O)NCCC(=O)NCCS
Status: approved, chemically balanced.

Enzymes curated in Swiss-Prot (278 proteins, 278 organisms):
- Escherichia coli (strain K12): dapD (P0A9D8; physiological direction left-to-right; experimental; PMID:6365916)
- Mycobacterium tuberculosis (strain ATCC 25618 / H37Rv): dapD (P9WP21; experimental; PMID:19394346)
- Acidovorax ebreus (strain TPSY) (Diaphorobacter sp. (strain TPSY)): dapD (B9MJK9; by sequence model)
- Acidovorax sp. (strain JS42): dapD (A1W7L8; by sequence model)
- Acinetobacter baumannii: dapD (Q5DL43; by sequence model)
- Acinetobacter baumannii (strain AB0057): dapD (B7I595; by sequence model)
- Acinetobacter baumannii (strain AB307-0294): dapD (B7GYD0; by sequence model)
- Acinetobacter baumannii (strain ACICU): dapD (B2HWR7; by sequence model)
- Acinetobacter baumannii (strain ATCC 17978 / DSM 105126 / CIP 53.77 / LMG 1025 / NCDC KC755 / 5377): dapD (A3M7R2; by sequence model)
- Acinetobacter baumannii (strain AYE): dapD (B0VCW7; by sequence model)
- Acinetobacter baumannii (strain SDF): dapD (B0VTA6; by sequence model)
- Acinetobacter baylyi (strain ATCC 33305 / BD413 / ADP1): dapD (Q6F9A5; by sequence model)
- Actinobacillus pleuropneumoniae (Haemophilus pleuropneumoniae): dapD (P41396; by sequence model)
- Actinobacillus pleuropneumoniae serotype 5b (strain L20): dapD (A3N3F7; by sequence model)
- Actinobacillus succinogenes (strain ATCC 55618 / DSM 22257 / CCUG 43843 / 130Z): dapD (A6VP50; by sequence model)
- Aeromonas hydrophila subsp. hydrophila (strain ATCC 7966 / DSM 30187 / BCRC 13018 / CCUG 14551 / JCM 1027 / KCTC 2358 / NCIMB 9240 / NCTC 8049): dapD (A0KHG0; by sequence model)
- Aeromonas salmonicida (strain A449): dapD (A4SQI5; by sequence model)
- Afipia carboxidovorans (strain ATCC 49405 / DSM 1227 / KCTC 32145 / OM5) (Oligotropha carboxidovorans): dapD (B6JJP3; by sequence model)
- Agrobacterium fabrum (strain C58 / ATCC 33970) (Agrobacterium tumefaciens (strain C58)): dapD (Q8UIC6; by sequence model)
- Albidiferax ferrireducens (strain ATCC BAA-621 / DSM 15236 / T118) (Rhodoferax ferrireducens): dapD (Q21WT2; by sequence model)
- Alkalilimnicola ehrlichii (strain ATCC BAA-1101 / DSM 17681 / MLHE-1): dapD (Q0A7H6; by sequence model)
- Alteromonas mediterranea (strain DSM 17117 / CIP 110805 / LMG 28347 / Deep ecotype): dapD (B4RVP7; by sequence model)
- Aromatoleum aromaticum (strain DSM 19018 / LMG 30748 / EbN1) (Azoarcus sp. (strain EbN1)): dapD (Q5NYT9; by sequence model)
- Azoarcus olearius: dapD (A1K717; by sequence model)
- Bartonella bacilliformis (strain ATCC 35685 / KC583 / Herrer 020/F12,63): dapD (A1UUB8; by sequence model)
- Bartonella henselae (strain ATCC 49882 / DSM 28221 / CCUG 30454 / Houston 1) (Rochalimaea henselae): dapD (Q6G549; by sequence model)
- Bartonella quintana (strain Toulouse) (Rochalimaea quintana): dapD (Q6G1F4; by sequence model)
- Bartonella tribocorum (strain DSM 28219 / CCUG 45778 / CIP 105476 / IBS 506): dapD (A9ILJ3; by sequence model)
- Beijerinckia indica subsp. indica (strain ATCC 9039 / DSM 1715 / NCIMB 8712): dapD (B2IDV9; by sequence model)
- Bifidobacterium longum (strain NCC 2705): dapD (Q8G3M4; by sequence model)
- Blochmanniella floridana: dapD (Q7VRE8; by sequence model)
- Blochmanniella pennsylvanica (strain BPEN): dapD (Q493D4; by sequence model)
- Bordetella avium (strain 197N): dapD (Q2L2J5; by sequence model)
- Bordetella bronchiseptica (strain ATCC BAA-588 / NCTC 13252 / RB50) (Alcaligenes bronchisepticus): dapD (P0A4U9; by sequence model)
- Bordetella parapertussis (strain 12822 / ATCC BAA-587 / NCTC 13253): dapD (Q7W8Y2; by sequence model)
- Bordetella pertussis (strain Tohama I / ATCC BAA-589 / NCTC 13251): dapD (P0A4U8; by sequence model)
- Bordetella petrii (strain ATCC BAA-461 / DSM 12804 / CCUG 43448 / CIP 107267 / Se-1111R): dapD (A9IR78; by sequence model)
- Bradyrhizobium diazoefficiens (strain JCM 10833 / BCRC 13528 / IAM 13628 / NBRC 14792 / USDA 110): dapD (Q89BP4; by sequence model)
- Bradyrhizobium sp. (strain BTAi1 / ATCC BAA-1182): dapD (A5ESQ2; by sequence model)
- Bradyrhizobium sp. (strain ORS 278): dapD (A4YLC4; by sequence model)
- Brucella abortus (strain 2308): dapD (Q2YJQ7; by sequence model)
- Brucella abortus (strain S19): dapD (B2SC15; by sequence model)
- Brucella abortus biovar 1 (strain 9-941): dapD (Q576T5; by sequence model)
- Brucella anthropi (strain ATCC 49188 / DSM 6882 / CCUG 24695 / JCM 21032 / LMG 3331 / NBRC 15819 / NCTC 12168 / Alc 37) (Ochrobactrum anthropi): dapD (A6WYL7; by sequence model)
- Brucella canis (strain ATCC 23365 / NCTC 10854 / RM-666): dapD (A9MCV4; by sequence model)
- Brucella melitensis biotype 1 (strain ATCC 23456 / CCUG 17765 / NCTC 10094 / 16M): dapD (Q8YDA8; by sequence model)
- Brucella melitensis biotype 2 (strain ATCC 23457): dapD (C0RMG8; by sequence model)
- Brucella ovis (strain ATCC 25840 / 63/290 / NCTC 10512): dapD (A5VVT4; by sequence model)
- Brucella suis (strain ATCC 23445 / NCTC 10510): dapD (A9WW39; by sequence model)
- Brucella suis biovar 1 (strain 1330): dapD (Q8FV25; by sequence model)
- Buchnera aphidicola subsp. Acyrthosiphon pisum (strain APS) (Acyrthosiphon pisum symbiotic bacterium): dapD (P57323; by sequence model)
- Buchnera aphidicola subsp. Baizongia pistaciae (strain Bp): dapD (Q89AP4; by sequence model)
- Buchnera aphidicola subsp. Schizaphis graminum (strain Sg): dapD (O85290; by sequence model)
- Burkholderia ambifaria (strain ATCC BAA-244 / DSM 16087 / CCUG 44356 / LMG 19182 / AMMD) (Burkholderia cepacia (strain AMMD)): dapD (Q0BE05; by sequence model)
- Burkholderia ambifaria (strain MC40-6): dapD (B1YSH7; by sequence model)
- Burkholderia cenocepacia (strain ATCC BAA-245 / DSM 16553 / LMG 16656 / NCTC 13227 / J2315 / CF5610) (Burkholderia cepacia (strain J2315)): dapD (B4ECP1; by sequence model)
- Burkholderia cenocepacia (strain HI2424): dapD (A0K8F4; by sequence model)
- Burkholderia lata (strain ATCC 17760 / DSM 23089 / LMG 22485 / NCIMB 9086 / R18194 / 383): dapD (Q39F33; by sequence model)
- Burkholderia mallei (strain ATCC 23344): dapD (Q62JB3; by sequence model)
- Burkholderia mallei (strain NCTC 10229): dapD (A2SB60; by sequence model)
- Burkholderia mallei (strain NCTC 10247): dapD (A3MKV6; by sequence model)
- Burkholderia mallei (strain SAVP1): dapD (A1V582; by sequence model)
- Burkholderia multivorans (strain ATCC 17616 / 249): dapD (A9AHT0; by sequence model)
- Burkholderia orbicola (strain AU 1054): dapD (Q1BHJ3; by sequence model)
- Burkholderia orbicola (strain MC0-3): dapD (B1JUG0; by sequence model)
- Burkholderia pseudomallei (strain 1106a): dapD (A3NWP3; by sequence model)
- Burkholderia pseudomallei (strain 668): dapD (A3NAW0; by sequence model)
- Burkholderia pseudomallei (strain K96243): dapD (Q63T02; by sequence model)
- Burkholderia vietnamiensis (strain G4 / LMG 22486) (Burkholderia cepacia (strain R1808)): dapD (A4JF86; by sequence model)
- Campylobacter jejuni subsp. jejuni serotype O:2 (strain ATCC 700819 / NCTC 11168): dapD (Q0P823; by sequence model)
- Caulobacter vibrioides (strain ATCC 19089 / CIP 103742 / CB 15) (Caulobacter crescentus): dapD (Q9ABE7; by sequence model)
- Cereibacter sphaeroides (strain ATCC 17023 / DSM 158 / JCM 6121 / CCUG 31486 / LMG 2827 / NBRC 12203 / NCIMB 8253 / ATH 2.4.1.) (Rhodobacter sphaeroides): dapD (Q3IYR9; by sequence model)
- Cereibacter sphaeroides (strain ATCC 17025 / ATH 2.4.3) (Rhodobacter sphaeroides): dapD (A4WNJ4; by sequence model)
- Cereibacter sphaeroides (strain ATCC 17029 / ATH 2.4.9) (Rhodobacter sphaeroides): dapD (A3PNH8; by sequence model)
- Chelativorans sp. (strain BNC1): dapD (Q11LD4; by sequence model)
- Chromobacterium violaceum (strain ATCC 12472 / DSM 30191 / JCM 1249 / CCUG 213 / NBRC 12614 / NCIMB 9131 / NCTC 9757 / MK): dapD (Q7P0W5; by sequence model)
- Citrobacter koseri (strain ATCC BAA-895 / CDC 4225-83 / SGSC4696): dapD (A8ALC4; by sequence model)
- Colwellia psychrerythraea (strain 34H / ATCC BAA-681) (Vibrio psychroerythus): dapD (Q485H5; by sequence model)
- Corynebacterium glutamicum (strain ATCC 13032 / DSM 20300 / JCM 1318 / BCRC 11384 / CCUG 27702 / LMG 3730 / NBRC 12168 / NCIMB 10025 / NRRL B-2784 / 534): dapD (Q8NRE3; by sequence model)
- Coxiella burnetii (strain CbuG_Q212) (Coxiella burnetii (strain Q212)): dapD (B6J119; by sequence model)
- Coxiella burnetii (strain CbuK_Q154) (Coxiella burnetii (strain Q154)): dapD (B6J928; by sequence model)
- Coxiella burnetii (strain Dugway 5J108-111): dapD (A9KC83; by sequence model)
- Coxiella burnetii (strain RSA 331 / Henzerling II): dapD (A9NCF0; by sequence model)
- Coxiella burnetii (strain RSA 493 / Nine Mile phase I): dapD (Q83DN1; by sequence model)
- Cronobacter sakazakii (strain ATCC BAA-894) (Enterobacter sakazakii): dapD (A7MGS1; by sequence model)
- Cupriavidus metallidurans (strain ATCC 43123 / DSM 2839 / NBRC 102507 / CH34) (Ralstonia metallidurans): dapD (Q1LNH0; by sequence model)
- Cupriavidus necator (strain ATCC 17699 / DSM 428 / KCTC 22496 / NCIMB 10442 / H16 / Stanier 337) (Ralstonia eutropha): dapD (Q0KA05; by sequence model)
- Cupriavidus pinatubonensis (strain JMP 134 / LMG 1197) (Cupriavidus necator (strain JMP 134)): dapD (Q470C6; by sequence model)
- Cupriavidus taiwanensis (strain DSM 17343 / BCRC 17206 / CCUG 44338 / CIP 107171 / LMG 19424 / R1) (Ralstonia taiwanensis (strain LMG 19424)): dapD (B3R2C8; by sequence model)
- Cutibacterium acnes (strain DSM 16379 / KPA171202) (Propionibacterium acnes): dapD (Q6AA30; by sequence model)
- Dechloromonas aromatica (strain RCB): dapD (Q47FA8; by sequence model)
- Delftia acidovorans (strain DSM 14801 / SPH-1): dapD (A9BZY8; by sequence model)
- Dinoroseobacter shibae (strain DSM 16493 / NCIMB 14021 / DFL 12): dapD (A8LJS9; by sequence model)
- Edwardsiella ictaluri (strain 93-146): dapD (C5BHB3; by sequence model)
- Ehrlichia ruminantium (strain Gardel): dapD (Q5FF20; by sequence model)
- Enterobacter sp. (strain 638): dapD (A4W6R1; by sequence model)
- Erwinia tasmaniensis (strain DSM 17950 / CFBP 7177 / CIP 109463 / NCPPB 4357 / Et1/99): dapD (B2VE16; by sequence model)
- Escherichia coli (strain ATCC 8739 / DSM 1576 / NBRC 3972 / NCIMB 8545 / WDCM 00012 / Crooks): dapD (B1IQH5; by sequence model)
- Escherichia coli (strain K12 / DH10B): dapD (B1XD35; by sequence model)
- Escherichia coli (strain K12 / MC4100 / BW2952): dapD (C4ZRQ8; by sequence model)
- Escherichia coli (strain SE11): dapD (B6HZE0; by sequence model)
- Escherichia coli (strain SMS-3-5 / SECEC): dapD (B1LGW7; by sequence model)
- Escherichia coli (strain UTI89 / UPEC): dapD (Q1RG24; by sequence model)
- Escherichia coli O127:H6 (strain E2348/69 / EPEC): dapD (B7UIL1; by sequence model)
- Escherichia coli O139:H28 (strain E24377A / ETEC): dapD (A7ZHQ6; by sequence model)
- Escherichia coli O157:H7: dapD (Q8X8Y7)
- Escherichia coli O157:H7 (strain EC4115 / EHEC): dapD (B5Z0E4; by sequence model)
- Escherichia coli O17:K52:H18 (strain UMN026 / ExPEC): dapD (B7N833; by sequence model)
- Escherichia coli O1:K1 / APEC: dapD (A1A7L0; by sequence model)
- Escherichia coli O45:K1 (strain S88 / ExPEC): dapD (B7MBE7; by sequence model)
- Escherichia coli O6:H1 (strain CFT073 / ATCC 700928 / UPEC): dapD (Q8FL11; by sequence model)
- Escherichia coli O6:K15:H31 (strain 536 / UPEC): dapD (Q0TLG7; by sequence model)
- Escherichia coli O7:K1 (strain IAI39 / ExPEC): dapD (B7NIC7; by sequence model)
- Escherichia coli O8 (strain IAI1): dapD (B7M1A5; by sequence model)
- Escherichia coli O9:H4 (strain HS): dapD (A7ZWB2; by sequence model)
- Escherichia fergusonii (strain ATCC 35469 / DSM 13698 / CCUG 18766 / IAM 14443 / JCM 21226 / LMG 7866 / NBRC 102419 / NCTC 12128 / CDC 0568-73): dapD (B7LWA5; by sequence model)
- Geodermatophilus obscurus (strain ATCC 25078 / DSM 43160 / JCM 3152 / CCUG 61914 / KCC A-0152 / KCTC 9177 / NBRC 13315 / NRRL B-3577 / G-20): dapD (D2S9Y8; by sequence model)
- Gillisella ampelina (strain ATCC BAA-846 / DSM 112012 / S4) (Agrobacterium vitis): dapD (B9JZL8; by sequence model)
- Gluconobacter oxydans (strain 621H) (Gluconobacter suboxydans): dapD (Q5FPX6; by sequence model)
- Granulibacter bethesdensis (strain ATCC BAA-1260 / CGDNIH1): dapD (Q0BUB8; by sequence model)
- Haemophilus ducreyi (strain 35000HP / ATCC 700724): dapD (Q7VNC4; by sequence model)
- Haemophilus influenzae (strain 86-028NP): dapD (Q4QL69; by sequence model)
- Haemophilus influenzae (strain ATCC 51907 / DSM 11121 / KW20 / Rd): dapD (P45284; by sequence model)
- Haemophilus influenzae (strain PittEE): dapD (A5UCM7; by sequence model)
- Helicobacter pylori (strain ATCC 700392 / 26695) (Campylobacter pylori): dapD (O25343; by sequence model)
- Herminiimonas arsenicoxydans: dapD (A4G4R0; by sequence model)
- Histophilus somni (strain 129Pt) (Haemophilus somnus): dapD (Q0I2K0; by sequence model)
- Histophilus somni (strain 2336) (Haemophilus somnus): dapD (B0UTX7; by sequence model)
- Idiomarina loihiensis (strain ATCC BAA-735 / DSM 15497 / L2-TR): dapD (Q5QXS9; by sequence model)
- Jannaschia sp. (strain CCS1): dapD (Q28VJ6; by sequence model)
- Janthinobacterium sp. (strain Marseille) (Minibacterium massiliensis): dapD (A6SZR2; by sequence model)
- Klebsiella oxytoca: dapD (P41397)
- Klebsiella pneumoniae subsp. pneumoniae (strain ATCC 700721 / MGH 78578): dapD (A6T4W8; by sequence model)
- Klebsiella variicola (strain 342) (Klebsiella pneumoniae): dapD (B5Y1K5; by sequence model)
- Laribacter hongkongensis (strain HLHK9): dapD (C1DD37; by sequence model)
- Legionella pneumophila (strain Corby): dapD (A5IG27; by sequence model)
- Legionella pneumophila (strain Lens): dapD (Q5WY20; by sequence model)
- Legionella pneumophila (strain Paris): dapD (Q5X6L6; by sequence model)
- Legionella pneumophila subsp. pneumophila (strain Philadelphia 1 / ATCC 33152 / DSM 7513): dapD (Q5ZX45; by sequence model)
- Leptothrix cholodnii (strain ATCC 51168 / LMG 8142 / SP-6) (Leptothrix discophora (strain SP-6)): dapD (B1Y6E5; by sequence model)
- Mannheimia succiniciproducens (strain KCTC 0769BP / MBEL55E): dapD (Q65TC6; by sequence model)
- Maricaulis maris (strain MCS10) (Caulobacter maris): dapD (Q0ASJ0; by sequence model)
- Mesorhizobium japonicum (strain LMG 29417 / CECT 9101 / MAFF 303099) (Mesorhizobium loti (strain MAFF 303099)): dapD (Q98D61; by sequence model)
- Methylobacillus flagellatus (strain ATCC 51484 / DSM 6875 / VKM B-1610 / KT): dapD (Q1H054; by sequence model)
- Methylobacterium nodulans (strain LMG 21967 / CNCM I-2342 / ORS 2060): dapD (B8IHY5; by sequence model)
- Methylobacterium sp. (strain 4-46): dapD (B0UJH5; by sequence model)
- Methylococcus capsulatus (strain ATCC 33009 / NCIMB 11132 / Bath): dapD (Q608K0; by sequence model)
- Methylorubrum extorquens (strain PA1) (Methylobacterium extorquens): dapD (A9W317; by sequence model)
- Methylorubrum populi (strain ATCC BAA-705 / NCIMB 13946 / BJ001) (Methylobacterium populi): dapD (B1ZGG8; by sequence model)
- Micrococcus luteus (strain ATCC 4698 / DSM 20030 / JCM 1464 / CCM 169 / CCUG 5858 / IAM 1056 / NBRC 3333 / NCIMB 9278 / NCTC 2665 / VKM Ac-2230) (Micrococcus lysodeikticus): dapD (C5CBB6; by sequence model)
- Mycobacterium bovis (strain ATCC BAA-935 / AF2122/97): dapD (Q7U0E7; by sequence model)
- Mycobacterium tuberculosis (strain CDC 1551 / Oshkosh): dapD (P9WP20)
- Mycolicibacterium smegmatis (strain ATCC 700084 / mc(2)155) (Mycobacterium smegmatis): dapD (A0R2G5; by sequence model)
- Neisseria gonorrhoeae (strain ATCC 700825 / FA 1090): dapD (Q5F695; by sequence model)
- Neisseria gonorrhoeae (strain NCCP11945): dapD (B4RNN0; by sequence model)
- Neisseria meningitidis serogroup A / serotype 4A (strain DSM 15465 / Z2491): dapD (Q9JSS7; by sequence model)
- Neisseria meningitidis serogroup B (strain ATCC BAA-335 / MC58): dapD (Q9K152; by sequence model)
- Neisseria meningitidis serogroup C (strain 053442): dapD (A9M2Y6; by sequence model)
- Neisseria meningitidis serogroup C / serotype 2a (strain ATCC 700532 / DSM 15464 / FAM18): dapD (A1KVU9; by sequence model)
- Nitratiruptor sp. (strain SB155-2): dapD (A6Q5J0; by sequence model)
- Nitrobacter hamburgensis (strain DSM 10229 / NCIMB 13809 / X14): dapD (Q1QH73; by sequence model)
- Nitrobacter winogradskyi (strain ATCC 25391 / DSM 10237 / CIP 104748 / NCIMB 11846 / Nb-255): dapD (Q3SN24; by sequence model)
- Nitrosococcus oceani (strain ATCC 19707 / BCRC 17464 / JCM 30415 / NCIMB 11848 / C-107): dapD (Q3J9B1; by sequence model)
- Nitrosomonas europaea (strain ATCC 19718 / CIP 103999 / KCTC 2705 / NBRC 14298): dapD (Q82S90; by sequence model)
- Nitrosomonas eutropha (strain DSM 101675 / C91 / Nm57): dapD (Q0AJF8; by sequence model)
- Nitrosospira multiformis (strain ATCC 25196 / NCIMB 11849 / C 71): dapD (Q2Y7X5; by sequence model)
- Novosphingobium aromaticivorans (strain ATCC 700278 / DSM 12444 / CCUG 56034 / CIP 105152 / NBRC 16084 / F199): dapD (Q2G798; by sequence model)
- Paraburkholderia phymatum (strain DSM 17167 / CIP 108236 / LMG 21445 / STM815) (Burkholderia phymatum): dapD (B2JID7; by sequence model)
- Paraburkholderia phytofirmans (strain DSM 17436 / LMG 22146 / PsJN) (Burkholderia phytofirmans): dapD (B2T5K6; by sequence model)
- Paraburkholderia xenovorans (strain LB400): dapD (Q13XA4; by sequence model)
- Paracidovorax citrulli (strain AAC00-1) (Acidovorax citrulli): dapD (A1TQ21; by sequence model)
- Paracoccus denitrificans (strain Pd 1222): dapD (A1B507; by sequence model)
- Paramagnetospirillum magneticum (strain ATCC 700264 / AMB-1) (Magnetospirillum magneticum): dapD (Q2W0E8; by sequence model)
- Parvibaculum lavamentivorans (strain DS-1 / DSM 13023 / NCIMB 13966): dapD (A7HPQ7; by sequence model)
- Pasteurella multocida (strain Pm70): dapD (Q9CMZ2; by sequence model)
- Pectobacterium atrosepticum (strain SCRI 1043 / ATCC BAA-672) (Erwinia carotovora subsp. atroseptica): dapD (Q6D8E6; by sequence model)
- Pelagibacter ubique (strain HTCC1062): dapD (Q4FNF4; by sequence model)
- Photorhabdus laumondii subsp. laumondii (strain DSM 15139 / CIP 105565 / TT01) (Photorhabdus luminescens subsp. laumondii): dapD (Q7N8Q0; by sequence model)
- Polynucleobacter asymbioticus (strain DSM 18221 / CIP 109841 / QLW-P1DMWA-1) (Polynucleobacter necessarius subsp. asymbioticus): dapD (A4SYV8; by sequence model)
- Proteus mirabilis (strain HI4320): dapD (B4F2D6; by sequence model)
- Pseudoalteromonas translucida (strain TAC 125): dapD (Q3IIZ6; by sequence model)
- Pseudomonas aeruginosa (strain ATCC 15692 / DSM 22644 / CIP 104116 / JCM 14847 / LMG 12228 / 1C / PRS 101 / PAO1): dapD (G3XD76; by sequence model)
- Pseudomonas paraeruginosa (strain DSM 24068 / PA7) (Pseudomonas aeruginosa (strain PA7)): dapD (A6V1C2; by sequence model)
- Pseudomonas putida (strain ATCC 47054 / DSM 6125 / CFBP 8728 / NCIMB 11950 / KT2440): dapD (Q88MP1; by sequence model)
- Psychrobacter arcticus (strain DSM 17307 / VKM B-2377 / 273-4): dapD (Q4FTR7; by sequence model)
- Psychrobacter cryohalolentis (strain ATCC BAA-1226 / DSM 17306 / VKM B-2378 / K5): dapD (Q1QCU5; by sequence model)
- Psychrobacter sp. (strain PRwf-1): dapD (A5WDV6; by sequence model)
- Ralstonia nicotianae (strain ATCC BAA-1114 / GMI1000) (Ralstonia solanacearum): dapD (Q8XZK2; by sequence model)
- Ralstonia pickettii (strain 12J): dapD (B2UAZ4; by sequence model)
- Rhizobium etli (strain ATCC 51251 / DSM 11541 / JCM 21823 / NBRC 15573 / CFN 42): dapD (Q2KD46; by sequence model)
- Rhizobium etli (strain CIAT 652): dapD (B3PZG1; by sequence model)
- Rhizobium johnstonii (strain DSM 114642 / LMG 32736 / 3841) (Rhizobium leguminosarum bv. viciae): dapD (Q1MM74; by sequence model)
- Rhizobium leguminosarum bv. trifolii (strain WSM2304): dapD (B5ZN24; by sequence model)
- Rhizobium meliloti (strain 1021) (Ensifer meliloti) (Sinorhizobium meliloti): dapD (Q92SG5; by sequence model)
- Rhizobium rhizogenes (strain K84 / ATCC BAA-868) (Agrobacterium radiobacter): dapD (B9J8D1; by sequence model)
- Rhodopseudomonas palustris (strain ATCC BAA-98 / CGA009): dapD (Q6NC47; by sequence model)
- Rhodopseudomonas palustris (strain BisA53): dapD (Q07TX5; by sequence model)
- Rhodopseudomonas palustris (strain BisB18): dapD (Q21B54; by sequence model)
- Rhodopseudomonas palustris (strain BisB5): dapD (Q13F24; by sequence model)
- Rhodopseudomonas palustris (strain TIE-1): dapD (B3QCH6; by sequence model)
- Rhodospirillum rubrum (strain ATCC 11170 / ATH 1.1.1 / DSM 467 / LMG 4362 / NCIMB 8255 / S1): dapD (Q2RNM2; by sequence model)
- Rickettsia akari (strain Hartford): dapD (A8GMH0; by sequence model)
- Rickettsia bellii (strain RML369-C): dapD (Q1RHE0; by sequence model)
- Rickettsia conorii (strain ATCC VR-613 / Malish 7): dapD (Q92J26; by sequence model)
- Rickettsia felis (strain ATCC VR-1525 / URRWXCal2) (Rickettsia azadi): dapD (Q4UKK3; by sequence model)
- Rickettsia prowazekii (strain Madrid E): dapD (Q9ZDX0; by sequence model)
- Rickettsia rickettsii (strain Sheila Smith): dapD (A8GR33; by sequence model)
- Rickettsia typhi (strain ATCC VR-144 / Wilmington): dapD (Q68XH5; by sequence model)
- Roseobacter denitrificans (strain ATCC 33942 / OCh 114) (Erythrobacter sp. (strain OCh 114)) (Roseobacter denitrificans): dapD (Q16DM5; by sequence model)
- Rothia mucilaginosa (strain DY-18) (Stomatococcus mucilaginosus): dapD (D2NS11; by sequence model)
- Ruegeria pomeroyi (strain ATCC 700808 / DSM 15171 / DSS-3) (Silicibacter pomeroyi): dapD (Q5LN75; by sequence model)
- Salinispora tropica (strain ATCC BAA-916 / DSM 44818 / JCM 13857 / NBRC 105044 / CNB-440): dapD (A4XB85; by sequence model)
- Salmonella agona (strain SL483): dapD (B5F8S7; by sequence model)
- Salmonella arizonae (strain ATCC BAA-731 / CDC346-86 / RSK2980): dapD (A9MPJ6; by sequence model)
- Salmonella choleraesuis (strain SC-B67): dapD (Q57T42; by sequence model)
- Salmonella dublin (strain CT_02021853): dapD (B5FJ13; by sequence model)
- Salmonella enteritidis PT4 (strain P125109): dapD (B5R3H8; by sequence model)
- Salmonella gallinarum (strain 287/91 / NCTC 13346): dapD (B5RHF1; by sequence model)
- Salmonella heidelberg (strain SL476): dapD (B4TK41; by sequence model)
- Salmonella newport (strain SL254): dapD (B4SUZ5; by sequence model)
- Salmonella paratyphi A (strain AKU_12601): dapD (B5BL93; by sequence model)
- Salmonella paratyphi A (strain ATCC 9150 / SARB42): dapD (Q5PD57; by sequence model)
- Salmonella paratyphi B (strain ATCC BAA-1250 / SPB7): dapD (A9N0R2; by sequence model)
- Salmonella paratyphi C (strain RKS4594): dapD (C0Q5S6; by sequence model)
- Salmonella schwarzengrund (strain CVM19633): dapD (B4TXR8; by sequence model)
- Salmonella typhi: dapD (Q8Z9A8; by sequence model)
- Salmonella typhimurium (strain LT2 / SGSC1412 / ATCC 700720): dapD (Q8ZRP4; by sequence model)
- Serratia proteamaculans (strain 568): dapD (A8GIE9; by sequence model)
- Shewanella amazonensis (strain ATCC BAA-1098 / SB2B): dapD (A1S4N7; by sequence model)
- Shewanella baltica (strain OS155 / ATCC BAA-1091): dapD (A3D2K2; by sequence model)
- Shewanella baltica (strain OS185): dapD (A6WLA3; by sequence model)
- Shewanella baltica (strain OS195): dapD (A9KUK2; by sequence model)
- Shewanella denitrificans (strain OS217 / ATCC BAA-1090 / DSM 15013): dapD (Q12NZ0; by sequence model)
- Shewanella frigidimarina (strain NCIMB 400): dapD (Q085E5; by sequence model)
- Shewanella halifaxensis (strain HAW-EB4): dapD (B0TP86; by sequence model)
- Shewanella loihica (strain ATCC BAA-1088 / PV-4): dapD (A3QGA6; by sequence model)
- Shewanella oneidensis (strain ATCC 700550 / JCM 31522 / CIP 106686 / LMG 19005 / NCIMB 14063 / MR-1): dapD (Q8EGH9; by sequence model)
- Shewanella pealeana (strain ATCC 700345 / ANG-SQ1): dapD (A8H6L9; by sequence model)
- Shewanella putrefaciens (strain CN-32 / ATCC BAA-453): dapD (A4Y540; by sequence model)
- Shewanella sediminis (strain HAW-EB3): dapD (A8FY45; by sequence model)
- Shewanella sp. (strain ANA-3): dapD (A0KZ26; by sequence model)
- Shewanella sp. (strain MR-4): dapD (Q0HGV2; by sequence model)
- Shewanella sp. (strain MR-7): dapD (Q0HT59; by sequence model)
- Shewanella sp. (strain W3-18-1): dapD (A1RLN0; by sequence model)
- Shigella boydii serotype 18 (strain CDC 3083-94 / BS512): dapD (B2U308; by sequence model)
- Shigella boydii serotype 4 (strain Sb227): dapD (Q325X4; by sequence model)
- Shigella dysenteriae serotype 1 (strain Sd197): dapD (Q32JU3; by sequence model)
- Shigella flexneri: dapD (P0A9D9; by sequence model)
- Shigella flexneri serotype 5b (strain 8401): dapD (Q0T843; by sequence model)
- Shigella sonnei (strain Ss046): dapD (Q3Z5J2; by sequence model)
- Sinorhizobium fredii (strain NBRC 101917 / NGR234): dapD (C3MF35; by sequence model)
- Sinorhizobium medicae (strain WSM419) (Ensifer medicae): dapD (A6U5J9; by sequence model)
- Sodalis glossinidius (strain morsitans): dapD (Q2NRK4; by sequence model)
- Streptomyces coelicolor (strain ATCC BAA-471 / A3(2) / M145): dapD (Q9X9V6; by sequence model)
- Sulfurimonas denitrificans (strain ATCC 33889 / DSM 1251) (Thiomicrospira denitrificans (strain ATCC 33889 / DSM 1251)): dapD (Q30RL0; by sequence model)
- Sulfurovum sp. (strain NBC37-1): dapD (A6QAM9; by sequence model)
- Thioalkalivibrio sulfidiphilus (strain HL-EbGR7): dapD (B8GPS1; by sequence model)
- Thiobacillus denitrificans (strain ATCC 25259 / T1): dapD (Q3SJI4; by sequence model)
- Tolumonas auensis (strain DSM 9187 / NBRC 110442 / TA 4): dapD (C4L868; by sequence model)
- Unknown prokaryotic organism: dapD (P56220)
- Variovorax paradoxus (strain S110): dapD (C5CLT4; by sequence model)
- Vibrio cholerae serotype O1 (strain ATCC 39315 / El Tor Inaba N16961): dapD (Q9KPN7; by sequence model)
- Wigglesworthia glossinidia brevipalpis: dapD (Q8D2G0; by sequence model)
- Wolbachia pipientis wMel: dapD (Q73H59; by sequence model)
- Wolbachia sp. subsp. Brugia malayi (strain TRS): dapD (Q5GSI7; by sequence model)
- Xylella fastidiosa (strain 9a5c): dapD (Q9PH32; by sequence model)
- Xylella fastidiosa (strain Temecula1 / ATCC 700964): dapD (Q87F51; by sequence model)
- Yersinia enterocolitica serotype O:8 / biotype 1B (strain NCTC 13174 / 8081): dapD (A1JP86; by sequence model)
- Yersinia pestis: dapD (Q8ZH69; by sequence model)
- Yersinia pestis (strain Pestoides F): dapD (A4TL95; by sequence model)
- Yersinia pestis bv. Antiqua (strain Angola): dapD (A9R398; by sequence model)
- Yersinia pestis bv. Antiqua (strain Antiqua): dapD (Q1CAN9; by sequence model)
- Yersinia pestis bv. Antiqua (strain Nepal516): dapD (Q1CFE3; by sequence model)
- Yersinia pseudotuberculosis serotype I (strain IP32953): dapD (Q667I6; by sequence model)
- Yersinia pseudotuberculosis serotype IB (strain PB1/+): dapD (B2JZ37; by sequence model)
- Yersinia pseudotuberculosis serotype O:1b (strain IP 31758): dapD (A7FFG6; by sequence model)
- Yersinia pseudotuberculosis serotype O:3 (strain YPIII): dapD (B1JQF7; by sequence model)
- Zymomonas mobilis subsp. mobilis (strain ATCC 31821 / ZM4 / CP4): dapD (Q5NQF0; by sequence model)

Literature: PMID:19394346, PMID:3700390, PMID:6365916

Enzyme classification: EC 2.3.1.117, 2,3,4,5-tetrahydropyridine-2,6-dicarboxylate N-succinyltransferase
Gene Ontology function: GO:0008666 2,3,4,5-tetrahydropyridine-2,6-dicarboxylate N-succinyltransferase activity
Cross-references: EcoCyc TETHYDPICSUCC-RXN; MetaCyc TETHYDPICSUCC-RXN; KEGG R04365
Rhea entry RHEA:17325.
